Cell stress-dependent regulation of alternative initiation of p53 mRNA translation
The p53 mRNA: an integral part of the cellular stress response. Lucia Haronikova, et al. Nucleic Acids Res. 2019 Apr 23;47(7):3257-3271. PMC6468297, Figure 1

Cell stress-dependent regulation of alternative initiation of p53 mRNA translation. Alternative translation initiation of the p53 mRNA generates two isoforms, p53 full length (p53FL) and p53/p47. The activation of the ATM kinase (Ataxia Telangiectasia Mutated) following DNA damage results in the induction of p53FL synthesis from +1 AUG. The full-length p53 includes the TA I (transactivation domain I) that is required for induction of p53 target genes, including the G1 cell cycle kinase inhibitor p21CDKN1A or pro-apoptotic factors such as Bax, Puma or Noxa of the Bcl-2 family, to mention just a few. The activation of the Unfolded Protein Response (UPR) pathway following stress to the endoplasmic reticulum activates the PERK kinase and the initiation of the p53/47 isoform at the second in frame AUG at +120. P53/47 lacks TA I but retains TA II and causes G2/M arrest via induction of 14-3-3σ, or a BIK-dependent apoptosis by suppressing the BiP chaperone. Apart from the box I, the p53 mRNA harbours four other conserved domains (II to V) within the DNA binding domain (). Different p53 protein functional domains are indicated: trans-activation domains I & II (TA I & II); poly-proline rich region (PPP); oligomerization domain (OD); regulatory domain (RD). For a more comprehensive overview of signalling pathways activating p53 please see (,).

Possible Homo sapiens genes, matched automatically to the figure's text: MDM2, BAX, ATM
